Automatic matches of the figure's words to Homo sapiens gene names (unchecked): GNE, NANS, NANP

Caption: Schematic of the sialylation pathway in vertebrates. Subcellular localization of enzymatic steps is indicated on the left. Substrates and byproducts are shown on the right. UDP-GlcNAc, uridine diphosphate N-acetylglucosamine; ManNAc-6P, N-acetylmannosamine-6-phosphate; PEP, phosphoenolpyruvate; Neu5Ac-9P, N-acetylneuraminic acid-9-phosphate; Sia, sialic acid/N-acetylneuraminic acid; CMP-Sia, cytidine monophosphate sialic acid
Paper: Sialylation in the nervous system: Functions and mechanisms. Kate Koles, et al. J Biol Chem. 2026 Apr;302(4). PMC13010963, F1
Pathway figure: The sialylation pathway in vertebrates
